DNA double-strand break repair helicase HerA and related ATPase
KEGG ortholog K06915
Symbol: herA

Functional classification
* KEGG Orthology (KO) > Brite Hierarchies > Protein families: genetic information processing > DNA repair and recombination proteins
* DNA repair and recombination proteins > Prokaryotic type > DSBR (double strand breaks repair) > HR (homologous recombination) > Archaeal homologous recombinant proteins

Genes in model organisms
* Escherichia coli K-12 MG1655: yjgR
* Mycobacterium tuberculosis H37Rv: Rv2510c
* Pseudomonas aeruginosa PAO1: PA4308

Cross-references
* COG: COG0433

References
* Blackwood JK et al. Structural and functional insights into DNA-end processing by the archaeal HerA helicase-NurA nuclease complex. Nucleic Acids Res 40:3183-96 (2012) doi:10.1093/nar/gkr1157
* Rzechorzek NJ et al. Structure of the hexameric HerA ATPase reveals a mechanism of translocation-coupled DNA-end processing in archaea. Nat Commun 5:5506 (2014) doi:10.1038/ncomms6506
